One subsystem of Chang2011_MetabolicNetworkReconstruction_ChlamydomonasReinhardtii (BioModels MODEL1106200000), a genome-scale metabolic model of Chlamydomonas reinhardtii: 11 reactions and 18 genes.

- Acetate + ATP + CoA → Acetyl-CoA + AMP + Diphosphate in the cytosol. acetyl-CoA synthetase (EC 6.2.1.1), encoded by CRv4_Au5.s23.g9850.t1.
- CoA + 2 Oxidized ferredoxin + 3 H+ + Pyruvate → Acetyl-CoA + CO2 + 2 Reduced ferredoxin in the chloroplast. pyruvate synthase (EC 1.2.7.1, 1.2.7.11), encoded by (CRv4_Au5.s11.g2553.t1 and CRv4_Au5.s16.g6229.t1) or (CRv4_Au5.s11.g2553.t1 and CRv4_Au5.s17.g7064.t1) or (CRv4_Au5.s11.g2553.t1 and CRv4_Au5.s3.g10824.t1) or (CRv4_Au5.s11.g2553.t1 and CRv4_Au5.s6.g13523.t1) or (CRv4_Au5.s11.g2553.t1 and CRv4_Au5.s7.g14133.t1).
- H+ + NADH + Oxaloacetate ⇌ L-Malate + NAD+ in the flagellum. malate dehydrogenase, flagellar (EC 1.1.1.299, 1.1.1.37), encoded by CRv4_Au5.s12.g2758.t1.
- H+ + NADH + Oxaloacetate ⇌ L-Malate + NAD+ in the chloroplast. malate dehydrogenase, chloroplast (EC 1.1.1.299, 1.1.1.37), encoded by CRv4_Au5.s3.g11041.t1 or CRv4_Au5.s9.g15688.t1.
- H+ + NADH + Oxaloacetate ⇌ L-Malate + NAD+ in the mitochondria. malate dehydrogenase, mitochondrial (EC 1.1.1.299, 1.1.1.37), encoded by CRv4_Au5.s2.g9718.t1.
- Fumarate + H2O ⇌ L-Malate in the mitochondria. fumarate hydratase (EC 4.2.1.2), encoded by CRv4_Au5.s1.g1374.t1 or CRv4_Au5.s6.g12484.t1.
- H+ + NADH + Oxaloacetate ⇌ L-Malate + NAD+ in the glyoxysome. malate dehydrogenase (NAD), encoded by CRv4_Au5.s10.g117.t1.
- Citrate ⇌ Isocitrate in the mitochondria. Aconitate hydratase, mitochondrial (EC 4.2.1.3), encoded by CRv4_Au5.s1.g1822.t1.
- Isocitrate + NADP+ ⇌ 2-Oxoglutarate + CO2 + NADPH in the cytosol. isocitrate dehydrogenase (NADP), encoded by CRv4_Au5.s4.g11563.t1.
- Isocitrate + NADP+ ⇌ 2-Oxoglutarate + CO2 + NADPH in the chloroplast. Isocitrate dehydrogenase (NADP+), reversible (EC 1.1.1.42), no gene assigned.
- ATP + CoA + H+ + Succinate ⇌ ADP + Phosphate + Succinyl-CoA in the mitochondria. succinyl-CoA ligase (ADP-forming) (EC 6.2.1.5), encoded by CRv4_Au5.s17.g7113.t1 and CRv4_Au5.s3.g11021.t1.

Genes: CRv4_Au5.s23.g9850.t1, CRv4_Au5.s11.g2553.t1, CRv4_Au5.s16.g6229.t1, CRv4_Au5.s17.g7064.t1, CRv4_Au5.s3.g10824.t1, CRv4_Au5.s6.g13523.t1, CRv4_Au5.s7.g14133.t1, CRv4_Au5.s12.g2758.t1, CRv4_Au5.s3.g11041.t1, CRv4_Au5.s9.g15688.t1, CRv4_Au5.s2.g9718.t1, CRv4_Au5.s10.g117.t1, CRv4_Au5.s1.g1822.t1, CRv4_Au5.s1.g1374.t1, CRv4_Au5.s6.g12484.t1, CRv4_Au5.s4.g11563.t1, CRv4_Au5.s17.g7113.t1, CRv4_Au5.s3.g11021.t1

Subsystem: CO2 fixation